Invasive Bladder Cancer: Genomic Insights and Therapeutic Promise
PMC4610178

Candidate Homo sapiens genes, from OCR of the figure and alias matching: MDM2, TP53, CDKN2A, CDKN1A, CDK6, CDK4, CDK2, CCND1, CCNE1, RB1, E2F3
